Pathway figure: Synergistic and Antagonistic Drug Combinations Depend on Network Topology
Paper: Synergistic and Antagonistic Drug Combinations Depend on Network Topology. Ning Yin, et al. PLoS One. 2014;9(4):e93960. PMC3979733, F7

Caption: . Basic structure of the growth factor signaling pathway, showing examples of serial and parallel combinations.
